LysR family transcriptional regulator, transcriptional activator for leuABCD operon
KEGG ortholog K05798
Symbol: leuO

Functional classification
- KEGG Orthology (KO) > Brite Hierarchies > Protein families: genetic information processing > Transcription factors
- Transcription factors > Prokaryotic type > Helix-turn-helix > LysR family

Genes in model organisms
- Escherichia coli K-12 MG1655: leuO

Cross-references
- COG: COG0583

References
- Ueguchi C et al. The leuO gene product has a latent ability to relieve bgl silencing in Escherichia coli. J Bacteriol 180:190-3 (1998) PMID:9422614
- Venkatesh GR et al. BglJ-RcsB heterodimers relieve repression of the Escherichia coli bgl operon by H-NS. J Bacteriol 192:6456-64 (2010) PMID:20952573
